Pathway: alpha-ribazole biosynthesis
Organism: Escherichia coli O9:H4 (strain HS)

Class: Nucleoside biosynthesis

Sub-pathway: alpha-ribazole from 5,6-dimethylbenzimidazole
Step 1 of 2: Nicotinate-nucleotide--dimethylbenzimidazole phosphoribosyltransferase, gene cobT (EcHS_A2114), UniProt A8A1K5, EC 2.4.2.21
  5,6-dimethylbenzimidazole + nicotinate beta-D-ribonucleotide = alpha-ribazole 5'-phosphate + nicotinate + H(+) [RHEA:11196]
  Evidence for the pathway: by sequence model
